Organism: Polaromonas naphthalenivorans (strain CJ2)

Member: tRNA (guanine-N(7)-)-methyltransferase, gene trmB (Pnap_2936), UniProt A1VRF7, EC 2.1.1.33
  guanosine(46) in tRNA + S-adenosyl-L-methionine = N(7)-methylguanosine(46) in tRNA + S-adenosyl-L-homocysteine [RHEA:42708]
  Function: Catalyzes the formation of N(7)-methylguanine at position 46 (m7G46) in tRNA.
  Evidence for the pathway: by sequence model

Pathway: N(7)-methylguanine-tRNA biosynthesis (trna modification) in Polaromonas naphthalenivorans (strain CJ2).
